Pathway figure: Molecular Characterization of BRCA1 c.5339T>C Missense Mutation in DNA Damage Response of Triple-Negative Breast Cancer
Paper: Molecular Characterization of BRCA1 c.5339T>C Missense Mutation in DNA Damage Response of Triple-Negative Breast Cancer. Jeong Dong Lee, et al. Cancers (Basel). 2022 May;14(10):2405. PMC9139203, F8
Text mining of the figure suggests these Homo sapiens genes: BRCA1, ATM, PALB2, BRCA2, RAD51

Caption: HR pathway in BRCA1 L1780P mutated TNBC cells. When DSB occurs, BRCA1 L1780P mutation affects the binding affinity between p-ATM and BRCA1. Therefore, RAD51 recruitment is decreased in the cell nucleus. Consequently, HRD is induced in BRCA1 L1780P mutated cells.
